Curated chemical-gene interactions, Comparative Toxicogenomics Database
Organism: Homo sapiens

The compound results in decreased expression of protein:
- CCL2, CCL3, CCL4, CCL5, CXCL8, VEGFA (PMID 20116850)

The compound results in decreased expression of protein modified form:
- IL6R (PMID 20116850)

Interactions in context:
- the compound inhibits the reaction [IYD protein results in increased metabolism of Monoiodotyrosine] (PMID 33352258)

Compound: methylbenzethonium chloride (MeSH C005106)
